# Glycosphingolipid biosynthesis - lacto and neolacto series - Homo sapiens (human)
KEGG pathway hsa00601
Organism: Homo sapiens (human) (Eukaryotes > Animals > Mammals > Primates)
Class: Metabolism > Glycan biosynthesis and metabolism

Glycosphingolipid biosynthesis, lacto-series, LacCer => Lc4Cer (module M00070, complete in this genome)
1. Lactosylceramide => Lc3Cer. UDP-N-acetyl-D-glucosamine + Lactosylceramide <=> UDP + Lc3Cer (R05971, EC 2.4.1.206). Catalysed by beta-1,3-N-acetylglucosaminyltransferase 5: B3GNT5 (84002).
2. Lc3Cer => Lc4Cer. UDP-D-galactose + Lc3Cer <=> UDP + Lc4Cer (R06006, EC 2.4.1.86). Catalysed by beta-1,3-galactosyltransferase 5: B3GALT5 (10317); beta-1,3-galactosyltransferase 1: B3GALT1 (8708); beta-1,3-galactosyltransferase 2: B3GALT2 (8707).

Further reactions
  Lc3Cer => Paragloboside. UDP-D-galactose + Lc3Cer <=> UDP + Paragloboside (R05977, EC 2.4.1.275, 2.4.1.-). Catalysed by beta-1,4-galactosyltransferase 1: B4GALT1 (2683); beta-1,4-galactosyltransferase 2: B4GALT2 (8704); beta-1,4-galactosyltransferase 3: B4GALT3 (8703); beta-1,4-galactosyltransferase 4: B4GALT4 (8702).
  Lc4Cer => 3'-isoLM1. CMP-N-acetylneuraminate + Lc4Cer <=> CMP + 3'-isoLM1 (R06153, EC 2.4.3.6). Catalysed by N-acetyllactosaminide alpha-2,3-sialyltransferase (sialyltransferase 6): ST3GAL3 (6487); beta-galactoside alpha-2,3-sialyltransferase (sialyltransferase 4C): ST3GAL4 (6484).
  3'-isoLM1 => Fuc-3'-isoLM1. GDP-L-fucose + 3'-isoLM1 <=> GDP + Fuc-3'-isoLM1 (R06165, EC 2.4.1.65). Catalysed by galactoside 3(4)-fucosyltransferase 3: FUT3 (2525).
  Lc4Cer => Fuc-Lc4Cer. GDP-L-fucose + Lc4Cer <=> GDP + Fuc-Lc4Cer (R06155, EC 2.4.1.65). Catalysed by galactoside 3(4)-fucosyltransferase 3: FUT3.
  Lc4Cer => IV2Fuc-Lc4Cer. GDP-L-fucose + Lc4Cer <=> GDP + IV2Fuc-Lc4Cer (R06156, EC 2.4.1.69). Catalysed by galactoside 2-L-fucosyltransferase 1/2: FUT1 (2523), FUT2 (2524).
  IV2Fuc-Lc4Cer => IV2Fuc,III4Fuc-Lc4Cer. GDP-L-fucose + IV2Fuc-Lc4Cer <=> GDP + IV2Fuc,III4Fuc-Lc4Cer (R06163, EC 2.4.1.65). Catalysed by galactoside 3(4)-fucosyltransferase 3: FUT3.
  IV2Fuc-Lc4Cer => Type IA glycolipid. UDP-N-acetyl-D-galactosamine + IV2Fuc-Lc4Cer <=> UDP + Type IA glycolipid (R06167, EC 2.4.1.40). Catalysed by histo-blood group ABO system transferase: ABO (28).
  Type IA glycolipid => ALeb glycolipid. GDP-L-fucose + Type IA glycolipid <=> GDP + ALeb glycolipid (R06162, EC 2.4.1.65). Catalysed by galactoside 3(4)-fucosyltransferase 3: FUT3.
  IV2Fuc-Lc4Cer => Type IB glycolipid. UDP-D-galactose + IV2Fuc-Lc4Cer <=> UDP + Type IB glycolipid (R06168, EC 2.4.1.37). Catalysed by histo-blood group ABO system transferase: ABO.
  Type IB glycolipid => BLeb glycolipid. GDP-L-fucose + Type IB glycolipid <=> GDP + BLeb glycolipid (R06164, EC 2.4.1.65). Catalysed by galactoside 3(4)-fucosyltransferase 3: FUT3.
  (Gal)3 (Glc)1 (GlcNAc)1 (Cer)1 => Type IB glycolipid. GDP-L-fucose + G00038 <=> GDP + Type IB glycolipid (R06170, EC 2.4.1.69). Catalysed by galactoside 2-L-fucosyltransferase 1/2: FUT1, FUT2.
  Paragloboside => nLc5Cer. UDP-N-acetyl-D-glucosamine + Paragloboside <=> UDP + nLc5Cer (R05975, EC 2.4.1.149). Catalysed by N-acetyllactosaminide beta-1,3-N-acetylglucosaminyltransferase: B3GNT2 (10678); beta-1,3-N-acetylglucosaminyltransferase 3: B3GNT3 (10331); beta-1,3-N-acetylglucosaminyltransferase 4: B3GNT4 (79369).
  nLc5Cer => nLc6Cer. UDP-D-galactose + nLc5Cer <=> UDP + nLc6Cer (R06033, EC 2.4.1.-). Catalysed by beta-1,4-galactosyltransferase 1: B4GALT1; beta-1,4-galactosyltransferase 3: B4GALT3; beta-1,4-galactosyltransferase 4: B4GALT4.
  nLc6Cer => nLc7Cer. UDP-N-acetyl-D-glucosamine + nLc6Cer <=> UDP + nLc7Cer (R05974, EC 2.4.1.149). Catalysed by N-acetyllactosaminide beta-1,3-N-acetylglucosaminyltransferase: B3GNT2; beta-1,3-N-acetylglucosaminyltransferase 3: B3GNT3.
  nLc6Cer => VI2Fuc-nLc6. GDP-L-fucose + nLc6Cer <=> GDP + VI2Fuc-nLc6 (R06035, EC 2.4.1.69). Catalysed by galactoside 2-L-fucosyltransferase 1/2: FUT1, FUT2.
  VI2Fuc-nLc6 => (Gal)3 (Glc)1 (GlcNAc)2 (LFuc)2 (Cer)1. GDP-L-fucose + VI2Fuc-nLc6 <=> GDP + G00081 (R06076, EC 2.4.1.152, 2.4.1.65). Catalysed by galactoside 3(4)-fucosyltransferase 3: FUT3; 4-galactosyl-N-acetylglucosaminide 3-alpha-L-fucosyltransferase: FUT9 (10690); galactoside alpha-1,3-fucosyltransferase 4: FUT4 (2526); galactoside alpha-1,3-fucosyltransferase 5: FUT5 (2527); galactoside alpha-1,3-fucosyltransferase 6: FUT6 (2528).
  (Gal)3 (Glc)1 (GlcNAc)2 (LFuc)2 (Cer)1 => Trifucosyl Lewis y. GDP-L-fucose + G00081 <=> GDP + Trifucosyl Lewis y (R06227, EC 2.4.1.152, 2.4.1.65, 2.4.1.-). Catalysed by galactoside 3(4)-fucosyltransferase 3: FUT3; 4-galactosyl-N-acetylglucosaminide 3-alpha-L-fucosyltransferase: FUT9; galactoside alpha-1,3-fucosyltransferase 4: FUT4; galactoside alpha-1,3-fucosyltransferase 5: FUT5; galactoside alpha-1,3-fucosyltransferase 6: FUT6.
  VI2Fuc-nLc6 => (Gal)4 (Glc)1 (GlcNAc)2 (LFuc)1 (Cer)1. UDP-D-galactose + VI2Fuc-nLc6 <=> UDP + G00083 (R06190, EC 2.4.1.37). Catalysed by histo-blood group ABO system transferase: ABO.
  VI2Fuc-nLc6 => (Gal)3 (GalNAc)1 (Glc)1 (GlcNAc)2 (LFuc)1 (Cer)1. UDP-N-acetyl-D-galactosamine + VI2Fuc-nLc6 <=> UDP + G00072 (R06193, EC 2.4.1.40). Catalysed by histo-blood group ABO system transferase: ABO.
  nLc6Cer => VI3NeuAc-nLc6Cer. CMP-N-acetylneuraminate + nLc6Cer <=> CMP + VI3NeuAc-nLc6Cer (R06037, EC 2.4.3.6). Catalysed by N-acetyllactosaminide alpha-2,3-sialyltransferase (sialyltransferase 10): ST3GAL6 (10402).
  nLc6Cer => V3Fuc-nLc6Cer. GDP-L-fucose + nLc6Cer <=> GDP + V3Fuc-nLc6Cer (R06038, EC 2.4.1.152, 2.4.1.65, 2.4.1.-). Catalysed by galactoside 3(4)-fucosyltransferase 3: FUT3; 4-galactosyl-N-acetylglucosaminide 3-alpha-L-fucosyltransferase: FUT9; galactoside alpha-1,3-fucosyltransferase 4: FUT4; galactoside alpha-1,3-fucosyltransferase 5: FUT5; galactoside alpha-1,3-fucosyltransferase 6: FUT6.
  V3Fuc-nLc6Cer => V3Fuc,III3Fuc-nLc6Cer. GDP-L-fucose + V3Fuc-nLc6Cer <=> GDP + V3Fuc,III3Fuc-nLc6Cer (R06221, EC 2.4.1.152, 2.4.1.65, 2.4.1.-). Catalysed by galactoside 3(4)-fucosyltransferase 3: FUT3; 4-galactosyl-N-acetylglucosaminide 3-alpha-L-fucosyltransferase: FUT9; galactoside alpha-1,3-fucosyltransferase 4: FUT4; galactoside alpha-1,3-fucosyltransferase 5: FUT5; galactoside alpha-1,3-fucosyltransferase 6: FUT6.
  nLc6Cer => (Gal)3 (Glc)1 (GlcNAc)3 (Cer)1. UDP-N-acetyl-D-glucosamine + nLc6Cer <=> UDP + G00077 (R06189, EC 2.4.1.150). Catalysed by N-acetyllactosaminide beta-1,6-N-acetylglucosaminyltransferase: GCNT2 (2651).
  nLc6Cer => III3Fuc-nLc6Cer. GDP-L-fucose + nLc6Cer <=> GDP + III3Fuc-nLc6Cer (R06230, EC 2.4.1.152, 2.4.1.65, 2.4.1.-). Catalysed by galactoside 3(4)-fucosyltransferase 3: FUT3; 4-galactosyl-N-acetylglucosaminide 3-alpha-L-fucosyltransferase: FUT9; galactoside alpha-1,3-fucosyltransferase 4: FUT4; galactoside alpha-1,3-fucosyltransferase 5: FUT5; galactoside alpha-1,3-fucosyltransferase 6: FUT6.
  IV3Gala-nLc4-Cer => Type II B antigen. GDP-L-fucose + IV3Gala-nLc4-Cer <=> GDP + Type II B antigen (R06027, EC 2.4.1.-). Catalysed by galactoside 2-L-fucosyltransferase 1/2: FUT1, FUT2.
  Type II B antigen => III3,IV2Fuca,IV3Gala-nLc4-Cer. Type II B antigen + GDP-L-fucose <=> III3,IV2Fuca,IV3Gala-nLc4-Cer + GDP (R13174, EC 2.4.1.65). Catalysed by galactoside 3(4)-fucosyltransferase 3: FUT3.
  Paragloboside => IV2Fuc-nLc4Cer. GDP-L-fucose + Paragloboside <=> GDP + IV2Fuc-nLc4Cer (R06024, EC 2.4.1.69). Catalysed by galactoside 2-L-fucosyltransferase 1/2: FUT1, FUT2.
  IV2Fuc-nLc4Cer => Type II B antigen. UDP-D-galactose + IV2Fuc-nLc4Cer <=> UDP + Type II B antigen (R06029, EC 2.4.1.37). Catalysed by histo-blood group ABO system transferase: ABO.
  IV2Fuc-nLc4Cer => III3,IV2Fuc-nLc4Cer. GDP-L-fucose + IV2Fuc-nLc4Cer <=> GDP + III3,IV2Fuc-nLc4Cer (R06095, EC 2.4.1.152, 2.4.1.65, 2.4.1.-). Catalysed by galactoside 3(4)-fucosyltransferase 3: FUT3; 4-galactosyl-N-acetylglucosaminide 3-alpha-L-fucosyltransferase: FUT9; galactoside alpha-1,3-fucosyltransferase 4: FUT4; galactoside alpha-1,3-fucosyltransferase 5: FUT5; galactoside alpha-1,3-fucosyltransferase 6: FUT6.
  IV2Fuc-nLc4Cer => Type II A antigen. UDP-N-acetyl-D-galactosamine + IV2Fuc-nLc4Cer <=> UDP + Type II A antigen (R06187, EC 2.4.1.40). Catalysed by histo-blood group ABO system transferase: ABO.
  Type II A antigen => III3,IV2Fuca,IV3GalNAca-nLc4-Cer. Type II A antigen + GDP-L-fucose <=> III3,IV2Fuca,IV3GalNAca-nLc4-Cer + GDP (R13173, EC 2.4.1.65). Catalysed by galactoside 3(4)-fucosyltransferase 3: FUT3.
  Paragloboside => III3Fuc-nLc4Cer. GDP-L-fucose + Paragloboside <=> GDP + III3Fuc-nLc4Cer (R06025, EC 2.4.1.152, 2.4.1.65, 2.4.1.-). Catalysed by galactoside 3(4)-fucosyltransferase 3: FUT3; 4-galactosyl-N-acetylglucosaminide 3-alpha-L-fucosyltransferase: FUT9; galactoside alpha-1,3-fucosyltransferase 4: FUT4; galactoside alpha-1,3-fucosyltransferase 5: FUT5; galactoside alpha-1,3-fucosyltransferase 6: FUT6.
  Paragloboside => Sialyl-3-paragloboside. CMP-N-acetylneuraminate + Paragloboside <=> CMP + Sialyl-3-paragloboside (R06026, EC 2.4.3.6). Catalysed by N-acetyllactosaminide alpha-2,3-sialyltransferase (sialyltransferase 10): ST3GAL6.
  Sialyl-3-paragloboside => 3',8'-LD1. CMP-N-acetylneuraminate + Sialyl-3-paragloboside <=> CMP + 3',8'-LD1 (R06032, EC 2.4.3.8). Catalysed by alpha-N-acetylneuraminate alpha-2,8-sialyltransferase (sialyltransferase 8A): ST8SIA1 (6489).
  Sialyl-3-paragloboside => IV3NeuAc,III3Fuc-nLc4Cer. GDP-L-fucose + Sialyl-3-paragloboside <=> GDP + IV3NeuAc,III3Fuc-nLc4Cer (R06075, EC 2.4.1.65, 2.4.1.-). Catalysed by galactoside 3(4)-fucosyltransferase 3: FUT3; galactoside alpha-1,3-fucosyltransferase 4: FUT4; galactoside alpha-1,3-fucosyltransferase 5: FUT5; galactoside alpha-1,3-fucosyltransferase 6: FUT6; galactoside alpha-1,3-fucosyltransferase 7: FUT7 (2529).
  Sialyl-3-paragloboside => IV4GalNAcb-SPG ganglioside. Sialyl-3-paragloboside + UDP-N-acetyl-D-galactosamine <=> IV4GalNAcb-SPG ganglioside + UDP (R13169, EC 2.4.1.165). Catalysed by beta-1,4-N-acetylgalactosaminyltransferase 2: B4GALNT2 (124872).
  Paragloboside => IV4Gala-nLc4-Cer. UDP-D-galactose + Paragloboside <=> UDP + IV4Gala-nLc4-Cer (R11375, EC 2.4.1.228). Catalysed by lactosylceramide 4-alpha-galactosyltransferase: A4GALT (53947).
  Paragloboside => PX2. UDP-N-acetyl-D-galactosamine + Paragloboside <=> UDP + PX2 (R11378, EC 2.4.1.79). Catalysed by galactosylgalactosylglucosylceramide beta-D-acetylgalactosaminyltransferase: B3GALNT1 (8706).
  Gal-TypeIIA glycolipid => Type IIIH glycolipid. GDP-L-fucose + Gal-TypeIIA glycolipid <=> GDP + Type IIIH glycolipid (R06031, EC 2.4.1.69). Catalysed by galactoside 2-L-fucosyltransferase 1/2: FUT1, FUT2.
  Type IIIH glycolipid => Type IIIA glycolipid. UDP-N-acetyl-D-galactosamine + Type IIIH glycolipid <=> UDP + Type IIIA glycolipid (R06197, EC 2.4.1.40). Catalysed by histo-blood group ABO system transferase: ABO.
  nLc8Cer => (Gal)4 (Glc)1 (GlcNAc)3 (LFuc)1 (Cer)1. GDP-L-fucose + nLc8Cer <=> GDP + G00084 (R06039, EC 2.4.1.152, 2.4.1.65, 2.4.1.-). Catalysed by galactoside 3(4)-fucosyltransferase 3: FUT3; 4-galactosyl-N-acetylglucosaminide 3-alpha-L-fucosyltransferase: FUT9; galactoside alpha-1,3-fucosyltransferase 4: FUT4; galactoside alpha-1,3-fucosyltransferase 5: FUT5; galactoside alpha-1,3-fucosyltransferase 6: FUT6.
  (Gal)4 (Glc)1 (GlcNAc)3 (LFuc)1 (Cer)1 => (Gal)4 (Glc)1 (GlcNAc)3 (LFuc)2 (Cer)1. GDP-L-fucose + G00084 <=> GDP + G00085 (R06222, EC 2.4.1.152, 2.4.1.65, 2.4.1.-). Catalysed by galactoside 3(4)-fucosyltransferase 3: FUT3; 4-galactosyl-N-acetylglucosaminide 3-alpha-L-fucosyltransferase: FUT9; galactoside alpha-1,3-fucosyltransferase 4: FUT4; galactoside alpha-1,3-fucosyltransferase 5: FUT5; galactoside alpha-1,3-fucosyltransferase 6: FUT6.
  (Gal)4 (Glc)1 (GlcNAc)3 (LFuc)2 (Cer)1 => (Gal)4 (Glc)1 (GlcNAc)3 (LFuc)3 (Cer)1. GDP-L-fucose + G00085 <=> GDP + G00086 (R06224, EC 2.4.1.152, 2.4.1.65, 2.4.1.-). Catalysed by galactoside 3(4)-fucosyltransferase 3: FUT3; 4-galactosyl-N-acetylglucosaminide 3-alpha-L-fucosyltransferase: FUT9; galactoside alpha-1,3-fucosyltransferase 4: FUT4; galactoside alpha-1,3-fucosyltransferase 5: FUT5; galactoside alpha-1,3-fucosyltransferase 6: FUT6.
  (Gal)4 (GalNAc)1 (Glc)1 (GlcNAc)2 (LFuc)1 (Cer)1 => (Gal)4 (GalNAc)1 (Glc)1 (GlcNAc)2 (LFuc)2 (Cer)1. GDP-L-fucose + G00073 <=> GDP + G00074 (R06041, EC 2.4.1.69). Catalysed by galactoside 2-L-fucosyltransferase 1/2: FUT1, FUT2.
  (Gal)4 (GalNAc)1 (Glc)1 (GlcNAc)2 (LFuc)2 (Cer)1 => Type IIIAb. UDP-N-acetyl-D-galactosamine + G00074 <=> UDP + Type IIIAb (R06191, EC 2.4.1.40). Catalysed by histo-blood group ABO system transferase: ABO.
  GDP-L-fucose + iso-nLc8Cer <=> GDP + Monofucosyllactoisooctaosylceramide (R06085, EC 2.4.1.69). Catalysed by galactoside 2-L-fucosyltransferase 1/2: FUT1, FUT2.
  GDP-L-fucose + Monofucosyllactoisooctaosylceramide <=> GDP + G00079 (R06086, EC 2.4.1.69). Catalysed by galactoside 2-L-fucosyltransferase 1/2: FUT1, FUT2.
  GDP-L-fucose + iso-nLc8Cer <=> GDP + Monofucosyllactoisooctaosylceramide (R06089, EC 2.4.1.69). Catalysed by galactoside 2-L-fucosyltransferase 1/2: FUT1, FUT2.
  GDP-L-fucose + Monofucosyllactoisooctaosylceramide <=> GDP + G00079 (R06090, EC 2.4.1.69). Catalysed by galactoside 2-L-fucosyltransferase 1/2: FUT1, FUT2.

Compounds on the reference map, across all species
Lc3Cer; Lc4Cer; (Gal)3 (Glc)1 (GlcNAc)1 (Cer)1; Type IB glycolipid; BLeb glycolipid; Type IA glycolipid; ALeb glycolipid; IV2Fuc-Lc4Cer; IV2Fuc,III4Fuc-Lc4Cer; Fuc-Lc4Cer; 3'-isoLM1; Fuc-3'-isoLM1; Paragloboside; IV3Gala-nLc4-Cer; Type II B antigen; Type II A antigen; IV2Fuc-nLc4Cer; III3,IV2Fuc-nLc4Cer; Gal-TypeIIA glycolipid; Type IIIH glycolipid; Type IIIA glycolipid; III3Fuc-nLc4Cer; Sialyl-6-paragloboside; Sialyl-3-paragloboside; IV3NeuAc,III3Fuc-nLc4Cer; 3',8'-LD1; nLc5Cer; nLc6Cer; nLc7Cer; nLc8Cer; VI2Fuc-nLc6; (Gal)3 (GalNAc)1 (Glc)1 (GlcNAc)2 (LFuc)1 (Cer)1; (Gal)4 (GalNAc)1 (Glc)1 (GlcNAc)2 (LFuc)1 (Cer)1; (Gal)4 (GalNAc)1 (Glc)1 (GlcNAc)2 (LFuc)2 (Cer)1; Type IIIAb; III3Fuc-nLc6Cer; (Gal)3 (Glc)1 (GlcNAc)3 (Cer)1; iso-nLc8Cer; (Gal)4 (Glc)1 (GlcNAc)3 (LFuc)2 (Cer)1; (Gal)6 (Glc)1 (GlcNAc)3 (LFuc)2 (Cer)1; (Gal)3 (Glc)1 (GlcNAc)2 (LFuc)2 (Cer)1; Trifucosyl Lewis y; (Gal)4 (Glc)1 (GlcNAc)2 (LFuc)1 (Cer)1; (Gal)4 (Glc)1 (GlcNAc)3 (LFuc)1 (Cer)1; (Gal)4 (Glc)1 (GlcNAc)3 (LFuc)2 (Cer)1; (Gal)4 (Glc)1 (GlcNAc)3 (LFuc)3 (Cer)1; VI6NeuAc-nLc6Cer; VI3NeuAc-nLc6Cer; V3Fuc-nLc6Cer; V3Fuc,III3Fuc-nLc6Cer; (Gal)3 (Glc)1 (GlcNAc)2 (LFuc)1 (Neu5Ac)1 (Cer)1; Lactosylceramide; IV4Gala-nLc4-Cer; III3,IV2Fuca,IV3GalNAca-nLc4-Cer; IV4GalNAcb-SPG ganglioside; PX2; III3,IV2Fuca,IV3Gala-nLc4-Cer

Modules complete in this genome
  Glycosphingolipid biosynthesis, lacto-series, LacCer => Lc4Cer (M00070)
  Glycosphingolipid biosynthesis, neolacto-series, LacCer => nLc4Cer (M00071)

Network elements
  Blood group H (O) antigen type 1 biosynthesis (N01651): LacCer -- B3GNT5 >> B3GALT1/2/5 -> Lc4Cer -- FUT2*H -> TypeIH // ABO*O
  Blood group A antigen type 1 biosynthesis (N01652): TypeIH -- ABO*A -> TypeIA
  Blood group B antigen type 1 biosynthesis (N01653): TypeIH -- ABO*B -> TypeIB
  Lewis b antigen biosynthesis (N01659): TypeIH -- FUT3*Le -> Leb
  Lewis a antigen biosynthesis (N01660): Lc4Cer -- FUT3*Le -> Lea
  Sialyl lewis a antigen biosynthesis (N01661): Lc4Cer -- ST3GAL3/4 -> sLc4Cer -- FUT3*Le -> SLea
  Blood group A/B Lewis b antigen biosynthesis (N01664): [TypeIA,TypeIB] -- FUT3*Le -> [ALeb,BLeb]
  Blood group H (O) antigen type 2 biosynthesis (N01666): LacCer -- B3GNT5 >> B4GALT1/2/3/4 -> nLc4Cer -- FUT1*H -> TypeIIH // ABO*O
  Blood group A antigen type 2 biosynthesis (N01667): TypeIIH -- ABO*A -> TypeIIA
  Blood group B antigen type 2 biosynthesis (N01668): TypeIIH -- ABO*B -> TypeIIB
  Blood group A/B Lewis y antigen biosynthesis (N01669): [TypeIIA,TypeIIB] -- FUT3*Le -> [ALey,BLey]
  Blood group antigen type 3 biosynthesis (N01670): Gal-TypeIIA -- FUT1/2 -> TypeIIIH -- ABO*A -> TypeIIIA
  Lewis x antigen biosynthesis (N01672): nLc4Cer -- FUT3/4/5/6/9 -> Lex
  Lewis y antigen biosynthesis (N01673): TypeIIH -- FUT3/4/5/6/9 -> Ley
  Sialyl lewis x antigen biosynthesis (N01674): nLc4Cer -- ST3GAL6 -> snLc4Cer -- FUT3/4/5/6/7 -> SLex
  SID blood group Sd(a) antigen biosynthesis (N01675): snLc4Cer -- B4GALNT2*SID1 -> Sda
  P1 antigen biosynthesis (N01676): nLc4Cer -- A4GALT*P1/NOR -> P1
  PX2 antigen biosynthesis (N01677): nLc4Cer -- B3GALNT1*P -> PX2
  Ii blood group antigen biosynthesis (N01678): nLc4Cer -- B3GNT2/3/4 >> B4GALT1/3/4 -> i_antigen -- GCNT2*I -> I_antigen
  Oh (Bombay), deficiency of ABH antigens (N01683)
  FUT2 nonsecretor (N01689): Lc4Cer // FUT2*H-
  P1 negative (N01699): nLc4Cer // A4GALT*P1-/p
  Lewis negative, Le (a-b-) (N01700)
  Sd(a) negative (N01702)
  I negative (adult i) (N01704): i_antigen // GCNT2*I-

Related pathways
  Sphingolipid metabolism
